MIR6515 (Homo sapiens): relations recorded in Comparative Toxicogenomics Database
This database curates links between chemicals and genes. Its gene-to-gene pairs are inferred by rule, often only because both genes are linked to the same chemical, so the cited papers may not show a direct effect.

MIR6515 changes the state of MAPK1 [PMID 35798096]; MAPK3 [PMID 35798096].
MIR6515 controls expression of CCL2 [PMID 35798096]; CSF3 [PMID 35798096]; CXCL1 [PMID 35798096]; CXCL8 [PMID 35798096]; IL1B [PMID 35798096]; IL6 [PMID 35798096]; TNF [PMID 35798096].
MIR6515 is affected by aflatoxin B1 [PMID 30157460]; chromium(6+) [PMID 35101437].